aspartate---ammonia ligase
EC 6.3.1.1
Class: Ligases > Forming carbon-nitrogen bonds > Acid-D-ammonia (or amine) ligases (amide synthases)
Systematic name: L-aspartate:ammonia ligase (AMP-forming)
Also called: asparagine synthetase; L-asparagine synthetase

[Reaction]
- ATP + L-aspartate + NH3 = AMP + diphosphate + L-asparagine

[Reactions in KEGG]
- ATP + L-Aspartate + Ammonia <=> AMP + Diphosphate + L-Asparagine (R00483)

[Substrates]
- ATP; L-aspartate; NH3

[Products]
- AMP; diphosphate; L-asparagine

[Pathways]
- Alanine, aspartate and glutamate metabolism (map00250)
- Cyanoamino acid metabolism (map00460)
- Metabolic pathways (map01100)
- Biosynthesis of secondary metabolites (map01110)

[Orthologs]
- aspartate--ammonia ligase (asnA, K01914): E. coli asnA

[History]
- EC 6.3.1.1 created 1961

[References]
- RAVEL JM et al. Asparagine biosynthesis in Lactobacillus arabinosus and its control by asparagine through enzyme inhibition and repression. J Biol Chem 237:2845-9 (1962) PMID:14490631
- WEBSTER GC and VARNER JE. Aspartate metabolism and asparagine synthesis in plant systems. J Biol Chem 215:91-9 (1955) PMID:14392145
